KCNG3 (Homo sapiens): relations recorded in Comparative Toxicogenomics Database
Gene-to-gene relations here were derived automatically, often by joining two papers through a shared chemical. They need not mean that one gene acts on the other.

KCNG3 has its expression controlled by NOG [PMID 27188386].
KCNG3 is affected by CGP 52608 [PMID 28238834]; Copper [PMID 20971185]; S-(1,2-dichlorovinyl)-L-cysteine [PMID 35811015]; Zinc deficiency [PMID 18593933]; aldehyde [PMID 25014914]; benzo[a]pyrene [PMID 22316170, 27901495]; bis(2-ethylhexyl) phthalate [PMID 31163220]; bisphenol A [PMID 31601247]; butanal [PMID 26079696]; carbamazepine [PMID 25979313]; dorsomorphin [PMID 27188386]; fonofos [PMID 22847954]; fulvestrant [PMID 31601247]; leflunomide [PMID 28988120]; lipopolysaccharide [PMID 35811015]; nickel sulfate [PMID 22714537]; parathion [PMID 22847954]; pentanal [PMID 26079696]; phenylmercury acetate [PMID 26272509, 27188386]; propanal [PMID 26079696]; silicon dioxide [PMID 25895662]; sodium arsenite [PMID 22714537]; terbufos [PMID 22847954]; trichostatin A [PMID 24935251, 26272509, 27188386]; valproic acid [PMID 23179753, 24935251, 25979313, 26272509, 27188386, 28001369].
KCNG3 is in a complex with RORA.